microRNA: gga-miR-133a-3p
Species: Gallus gallus
Database: miRTarBase
Content: experimentally tested microRNA to target interactions; genes are those of the organism named

Repressed targets with strong evidence (1):
- SMARCD1 (SWI/SNF related, matrix associated, actin dependent regulator of chromatin, subfamily d, member 1): Luciferase reporter assay; PMID 25078649
